Reaction: 2-hydroxybutanoate [side 1] + acetoacetate [side 2] = 2-hydroxybutanoate [side 2] + acetoacetate [side 1]
Mass and charge balanced. Transport between compartments.

The same reaction in each source database:
- BiGG: Acetoacetate [extracellular] + 2 Hydroxybutyrate C4H7O3 [cytosol] = Acetoacetate [cytosol] + 2 Hydroxybutyrate C4H7O3 [extracellular]

Names: Major Facilitator(MFS)
EC numbers: 2.A.1.13.1
Source identifiers: BiGG r2085
MetaNetX MNXR143446
